all-cis-octadeca-6,9,12,15-tetraenoic acid (Homo sapiens): relations recorded in Recon X
The pairs below are inferred automatically from reactions and complexes. Any citations are for those, not for the pair itself.

all-cis-octadeca-6,9,12,15-tetraenoic acid is produced from (6Z,9Z,12Z,15Z)-octadecatetraenoyl-CoA [PMID 15292367]; adenosine 5'-monophosphate [PMID 15292367].
all-cis-octadeca-6,9,12,15-tetraenoic acid is used to produce (6Z,9Z,12Z,15Z)-octadecatetraenoyl-CoA [PMID 15292367]; adenosine 5'-monophosphate [PMID 8584017, 15292367]; stearoyl-CoA(4-) [PMID 8584017].
all-cis-octadeca-6,9,12,15-tetraenoic acid reacts with coenzyme A(4-) [PMID 8584017, 15292367]; holo-[acyl-carrier protein] [PMID 7567999].